EC 3.1.26.6: ribonuclease IV

Other names: endoribonuclease IV; poly(A)-specific ribonuclease
Class: Hydrolases (EC 3.-.-.-) > Acting on ester bonds (EC 3.1.-.-) > Endoribonucleases producing 5'-phosphomonoesters (EC 3.1.26.-)
Reaction catalysed:
- Endonucleolytic cleavage of poly(A) to fragments terminated by 3'-hydroxy and 5'-phosphate groups
Comments:
- Forms oligonucleotides with an average chain length of 10.
